SynGO synapse annotation of Gabrb3
GO-CAM causal activity model. Organism: Rattus norvegicus.
Rationale: Fig.3: "Synaptic and extrasynaptic labelling for the beta3 subunit of the GABAA receptor on a main apical dendrite and a small oblique dendrite in stratum radiatum.". Experimental description: "Thirteen adult male Wistar rats were anaesthetised with Pentobarbital ..."
Gene products: Gabrb3

Annotated activities:
1. activity of Gabrb3 [electron microscopy, immunodetection assay: PMID 21073549]
   occurs in: postsynaptic specialization membrane (part of GABA-ergic synapse (part of hippocampal formation)) [PMID 21073549]